2,3',4,4',5-pentachlorobiphenyl
Cavia porcellus, Comparative Toxicogenomics Database, MeSH C070055

2,3',4,4',5-pentachlorobiphenyl results in increased activity of protein:
- AHR (PMID 25654323)
